Type: peptide, approved drug

Targets:
1. OT receptor [OXTR] (agonist, full agonist; pKi 6.7-7.6; human; PMID 7774575, 7475979)
2. V1A receptor [Avpr1a] (agonist, full agonist; pKi 5.6; rat; PMID 7774575)
3. V1A receptor [AVPR1A] (agonist, full agonist; pKi 7.0-7.7; human; PMID 9884074, 9334232, 10780976, 9322919, 15084136, 9264324)
4. V1B receptor [AVPR1B] (agonist, full agonist; pKi 7.7-8.2; human; PMID 10780976, 9322919, 15084136, 9264324)
5. V1B receptor [Avpr1b] (agonist, partial agonist; pKi 8.0; rat; PMID 9264324)
6. V2 receptor [Avpr2] (agonist, full agonist; pKi 8.7; rat; PMID 9792651)
7. V2 receptor [AVPR2] (agonist, full agonist; pKi 7.2-8.6; human; PMID 9884074, 10780976, 9322919, 15084136, 9264324, 7774575, 11012895, 9792651)

Ligand: desmopressin